Pathway figure: Proposed therapeutic targets for APOL1-mediated kidney disease
Paper: APOL1-mediated kidney disease: a narrative review of the lessons learnt from the past 15 years. Oyindamola Christiana Adebayo, et al. BMC Nephrol. 2026;27(NA). PMC12822060, F4
Automatic matches of the figure's words to Homo sapiens gene names (unchecked): APOL1, NLRP3, GSDMD, NACA

Caption: Proposed therapeutic targets for APOL1-mediated kidney disease. Small-molecule and oligonucleotide-based therapies targeting APOL1 and its downstream signalling pathways represent promising strategies to mitigate APOL1-mediated kidney disease. APOL1 expression in human podocytes is transcriptionally upregulated by pro-inflammatory cytokines such as interferon-gamma (IFN-γ) and interleukin-1 (IL-1) via the JAK/STAT signalling pathway. This pathway can be inhibited using JAK inhibitors (e.g., Baricitinib) or cytokine antagonists (e.g., IFN-γ and IL-1 antagonists). Also, antisense oligonucleotides (e.g., ION532) can reduce APOL1 mRNA levels and subsequent protein expression. At the plasma membrane, APOL1 forms cation pores or channels that disrupt sodium, potassium, and calcium ion homeostasis, leading to risk variant-dependent cytotoxicity. Small-molecule inhibitors developed by Vertex Pharmaceuticals (VX-147, VX-840) and Maze Therapeutics (MZ-301, MZE829) are designed to block APOL1 pore-forming activity. Downstream of APOL1 expression, mitochondrial damage can activate the STING and NLRP3 inflammasome pathways, promoting inflammation and Gasdermin D (GSDMD)-mediated pyroptotic cell death. These inflammatory cascades can be therapeutically targeted using C176 (STING inhibitor), MCC950 (NLRP3 inflammasome inhibitor), or Disulfiram (GSDMD inhibitor), thereby reducing pro-inflammatory cytokine release and preventing cell death
